A compound

## Properties
- Formula: C10H17N3O6SSe
- Exact mass: 387.0003
- Mol weight: 386.30

## Reactions
- Selenodiglutathione + Glutathione <=> this compound + Glutathione disulfide (R09368)

## Pathways
- Selenocompound metabolism (map00450)

The compound described above: Glutathioselenol
KEGG compound C18871
Also called: GSSeH

## Cross-references
- PubChem: 124489543
- ChEBI: 64729
